Organism: Streptococcus pneumoniae (strain ATCC 700669 / Spain 23F-1)

Sub-pathway: 7,8-dihydroneopterin triphosphate from GTP
Step 1 of 1: GTP cyclohydrolase 1, gene folE (SPN23F02800), UniProt B8ZL26, EC 3.5.4.16
  GTP + H2O = 7,8-dihydroneopterin 3'-triphosphate + formate + H(+) [RHEA:17473]
  Evidence for the pathway: by sequence model

Pathway: 7,8-dihydroneopterin triphosphate biosynthesis (cofactor biosynthesis) in Streptococcus pneumoniae (strain ATCC 700669 / Spain 23F-1).
